ubiquinol-6 biosynthesis from 4-aminobenzoate (yeast) (MetaCyc pathway; reactions matched in BKMS-react)

1. S-adenosyl-L-methionine + 3,4-dihydroxy-5-all-trans-hexaprenylbenzoate = S-adenosyl-L-homocysteine + 5-all-trans-hexaprenyl-4-hydroxy-3-methoxybenzoate
   enzyme: polyprenyldihydroxybenzoate methyltransferase (EC 2.1.1.114) [Homo sapiens COQ3; Mus musculus Coq3; Saccharomyces cerevisiae S288C COQ3; Arabidopsis thaliana COQ3]
   note: Coq3; natural substrates
   ids: KEGG R04711; MetaCyc RXN-20172; BRENDA BS407322
2. S-adenosyl-L-methionine + 3-demethylubiquinol-6 = S-adenosyl-L-homocysteine + ubiquinol-6
   enzyme: 3-demethylubiquinol 3-O-methyltransferase (EC 2.1.1.64) [Homo sapiens COQ3; Mus musculus Coq3; Saccharomyces cerevisiae S288C COQ3; Escherichia coli K-12 ubiG; Arabidopsis thaliana COQ3]
   note: natural substrates
   ids: MetaCyc RXN3O-102; BRENDA BS407326
3. S-adenosyl-L-methionine + 2-all trans-hexaprenyl-6-methoxyhydroquinone = H+ + 2-all-trans-hexaprenyl-6-methoxy-3-methyl-1,4-benzoquinol + S-adenosyl-L-homocysteine
   enzyme: 2-methoxy-6-polyprenyl-1,4-benzoquinol methylase (EC 2.1.1.201) [Homo sapiens COQ5; Mus musculus Coq5; Saccharomyces cerevisiae S288C COQ5; Escherichia coli K-12 ubiE; Arabidopsis thaliana COQ5]
   note: natural substrates
   ids: MetaCyc RXN3O-54
4. 3-Hexaprenyl-4-hydroxy-5-methoxybenzoate <=> 2-Hexaprenyl-6-methoxyphenol + CO2
   enzyme:  (EC 4.1.1); no enzyme assigned
   note: enzyme not yet characterized; natural substrates
   ids: KEGG R06866; MetaCyc RXN3O-73
5. all-trans-hexaprenyl diphosphate + 4-aminobenzoate = 3-all trans-hexaprenyl-4-aminobenzoate + diphosphate
   enzyme: 4-hydroxybenzoate polyprenyltransferase (EC 2.5.1.39) [Homo sapiens COQ2, UBIAD1; Mus musculus Coq2, Ubiad1; Saccharomyces cerevisiae S288C COQ2; Escherichia coli K-12 ubiA; Arabidopsis thaliana PPT1]
   note: natural substrates
   ids: MetaCyc RXN-14291
6. 3-all trans-hexaprenyl-4-aminobenzoate + reduced ferredoxin [iron-sulfur] cluster + dioxygen + H+ = 3-all trans-hexaprenyl-4-amino-5-hydroxybenzoate + oxidized ferredoxin [iron-sulfur] cluster + H2O
   enzyme:  (EC 1.14.15.M57)
   note: natural substrates, generic, protein
   ids: MetaCyc RXN-14292
7. 3-all trans-hexaprenyl-4-amino-5-hydroxybenzoate + dioxygen + reduced ferredoxin [iron-sulfur] cluster + H+ = 3-all trans-hexaprenyl-4,5-dihydroxybenzoate + oxidized ferredoxin [iron-sulfur] cluster + H2O + ammonium
   enzyme:  (EC 1.14.15.M57)
   note: natural substrates, generic, protein
   ids: MetaCyc RXN-20171
8. 2-all trans-hexaprenyl-6-methoxyphenol + dioxygen + NADPH + H+ = 2-all trans-hexaprenyl-6-methoxyhydroquinone + H2O + NADP+
   enzyme:  (EC 1.14.13)
   note: natural substrates
   ids: MetaCyc RXN3O-12
9. 2-all-trans-hexaprenyl-6-methoxy-3-methyl-1,4-benzoquinol + dioxygen + reduced two electron carrier = 3-demethylubiquinol-6 + H2O + oxidized electron carrier
   enzyme: 3-demethoxyubiquinol 3-hydroxylase (EC 1.14.99.60) [Saccharomyces cerevisiae S288C CAT5; Escherichia coli K-12 ubiF]
   note: natural substrates, generic
   ids: MetaCyc RXN3O-75
Gene names in square brackets are Swiss-Prot proteins with that EC number.